Fibroblast growth factor‐2 downregulation of Npnt
FGF‐2 suppresses expression of nephronectin via JNK and PI3K pathways. Tadashi Kato, et al. FEBS Open Bio. 2018 May;8(5):836-842. PMC5929927, Figure 5

Fibroblast growth factor (FGF)‐2 downregulation of Npnt gene expression via JNK and PI3K pathways. Following activation by Fgf‐2 in MC3T3‐E1 cells, Fgfr is coupled to the intracellular signaling pathway, including the JNK and PI3K pathways, and then, Npnt expression is suppressed.

Text mining of the figure suggests these Homo sapiens genes: PIK3R5, FGFR3, FGFR2, FGFR4, MAPK10, NPNT, PIK3R6, FGFR1, FGF2, PIK3CB, PIK3CG, FGFRL1, MAPK8, PIK3CD, MAPK9, PIK3R4, PIK3CA, PIK3R3
